adenosine 5'-monophosphate (Homo sapiens): relations recorded in Comparative Toxicogenomics Database

adenosine 5'-monophosphate is produced from P(1),P(5)-bis(5'-adenosyl) pentaphosphate; P(1),P(6)-bis(5'-adenosyl)hexaphosphate.